Pathway figure: Long Non-Coding RNA HOXA10-AS Promotes the Migration and Invasion of Glioblastoma Cells by Serving as a Competing Endogenous RNA for miR-99a-3p to Upregulate ITGB5 Expression
Paper: Long Non-Coding RNA HOXA10-AS Promotes the Migration and Invasion of Glioblastoma Cells by Serving as a Competing Endogenous RNA for miR-99a-3p to Upregulate ITGB5 Expression. Yingjie Wang, et al. Oncol Res. 2025;33(12). PMC12712667, F5
Automatic matches of the figure's words to Homo sapiens gene names (unchecked): ILK, SRC, RHOA, INSR, FN1, PDK1, MTOR, HGF, GRB2, EGF, AR, BTC, CRK, RIN1, CD44

Caption: Prediction of biological functions of downregulated mRNAs based on KEGG pathway analysis. (A) KEGG analysis showed a scatter plot of downregulated signaling pathways associated with migration and invasion (p < 0.05). (B–D) Schematic diagram of signaling pathways associated with 37 downregulated migration- and invasion-related target mRNAs of miR-99a-3p, whose expression significantly decreased due to HOXA10-AS knockdown in glioblastoma cells. Yellow squares indicate genes affected by HOXA10-AS knockdown within the relevant pathways, while white squares represent other genes in the pathway that are not regulated by HOXA10-AS knockdown. Solid and dashed arrows denote direct and indirect correlations, respectively. The symbol (+p) indicates phosphorylation
